Curated chemical-gene interactions, Comparative Toxicogenomics Database
Organism: Mytilus galloprovincialis

Interactions in context:
- the compound inhibits the reaction [Cadmium results in increased activity of PKM protein] (PMID 15073199)

Compound: Staurosporine (MeSH D019311)
